Organism: Streptococcus agalactiae serotype Ia (strain ATCC 27591 / A909 / CDC SS700)

Member: Glycerol-3-phosphate dehydrogenase [NAD(P)+], gene gpsA (SAK_0480), UniProt Q3K2X7, EC 1.1.1.94
  dihydroxyacetone phosphate + NADH + H(+) => sn-glycerol 3-phosphate + NAD(+) [RHEA:11092]
  dihydroxyacetone phosphate + NADPH + H(+) => sn-glycerol 3-phosphate + NADP(+) [RHEA:11096]
  Location: Cytoplasm
  Function: Catalyzes the reduction of the glycolytic intermediate dihydroxyacetone phosphate (DHAP) to sn-glycerol 3-phosphate (G3P), the key precursor for phospholipid synthesis.
  Evidence for the pathway: by sequence model

Pathway: glycerophospholipid metabolism (membrane lipid metabolism) in Streptococcus agalactiae serotype Ia (strain ATCC 27591 / A909 / CDC SS700).
